Organism: Thiobacillus denitrificans (strain ATCC 25259 / T1)

Sub-pathway: glycine from L-serine
Step 1 of 1: Serine hydroxymethyltransferase, gene glyA (Tbd_2165), UniProt Q3SGX5, EC 2.1.2.1
  (6R)-5,10-methylene-5,6,7,8-tetrahydrofolate + glycine + H2O = (6S)-5,6,7,8-tetrahydrofolate + L-serine [RHEA:15481]
  Cofactors: pyridoxal 5'-phosphate
  Location: Cytoplasm
  Function: Catalyzes the reversible interconversion of serine and glycine with tetrahydrofolate (THF) serving as the one-carbon carrier. This reaction serves as the major source of one-carbon groups required for the biosynthesis of purines, thymidylate, methionine, and other important biomolecules. Also exhibits THF-independent aldolase activity toward beta-hydroxyamino acids, producing glycine and aldehydes, via a retro-aldol mechanism.
  Evidence for the pathway: by sequence model

Pathway: glycine biosynthesis (amino-acid biosynthesis) in Thiobacillus denitrificans (strain ATCC 25259 / T1).
